Mechanism of NMN’s protective effect on endothelial cell barrier function in this study
NMN Supplementation Inhibits Endothelial Cell ROS-Mediated Src/Pi3k/Akt Signaling Pathway to Protect High-Altitude Blood-Retinal Barrier. Siyuan Liu, et al. Invest Ophthalmol Vis Sci. 2025 Apr;66(4). PMC12013676, F10

The mechanism of NMN’s protective effect on endothelial cell barrier function in this study. In a hypoxic environment, ROS accumulate within endothelial cells. On one hand, this induces cell apoptosis; on the other hand, it leads to phosphorylation of the cell-cell adhesion protein VE-cadherin, decreasing cell adhesion. These two processes together increase the permeability of the endothelial barrier, which in turn causes retinal edema and neuronal damage. NMN supplementation lowers intracellular ROS levels, which, on one hand, reduces endothelial cell DNA oxidative damage and, on the other hand, inhibits the activation of the Src/Pi3k/Akt signaling pathway. This protects endothelial cells and their adhesion, decreases endothelial barrier permeability, and protects retinal tissue

Possible Homo sapiens genes, matched automatically to the figure's text: SRC, FGR, FYN, YES1, AKT1, AKT2, AKT3, PIK3CA, PIK3CB, PIK3CD, PIK3CG, PIK3R3, PIK3R4, PIK3R5, PIK3R6, PIK3R1, PIK3R2, CDH5
